Tyrosine metabolism in Escherichia coli
Subsystem of Escherichia_coli_MG1655_HMOs (BioModels MODEL2405300001), a genome-scale metabolic model of Escherichia coli. It holds 12 reactions and 10 genes.
The model assigns no subsystems; reactions are grouped by the KEGG pathway of their KEGG reaction, so a group may be only a fragment of its pathway.

1. 4-(2-Aminoethyl)-1,2-benzenediol:oxygen oxidoreductase(deaminating)(flavin-containing), EC 1.4.3.21, 1.4.3.4, 1.4.9.2, 1.4.99.4
   Dopamine + H2O + O2 -> 3,4-Dihydroxyphenylacetaldehyde + Hydrogen peroxide + Ammonium  (periplasm)
   Genes: NP_415904.3

2. 2,4-dihydroxyhept-2-ene-1,7-dioic acid aldolase, EC 4.1.2.52
   2,4-Dihydroxyhept-2-enedioate -> Pyruvate + Succinic semialdehyde  (cytosol)
   Genes: NP_416748.1

3. Succinate-semialdehyde dehydrogenase (NAD), EC 1.2.1.16, 1.2.1.24
   H2O + Nicotinamide adenine dinucleotide + Succinic semialdehyde -> 2 H+ + Nicotinamide adenine dinucleotide - reduced + Succinate  (cytosol)
   Genes: NP_416042.2 or NP_417147.1

4. Succinate-semialdehyde dehydrogenase (NADP), EC 1.2.1.16, 1.2.1.79
   H2O + Nicotinamide adenine dinucleotide phosphate + Succinic semialdehyde -> 2 H+ + Nicotinamide adenine dinucleotide phosphate - reduced + Succinate  (cytosol)
   Genes: NP_416042.2 or NP_417147.1

5. 3 4 dihydroxyphenylacetate 2 3 dioxygenase, EC 1.13.11.15
   3-4-Dihydroxyphenylacetate + O2 -> 2-Hydroxy-5-carboxymethylmuconate-Semialdehyde + H+  (cytosol)

6. 4 carboxy 2 hydroxymuconate 6 semialdehyde dehydrogenase, EC 1.1.1.312, 1.2.1.60
   2-Hydroxy-5-carboxymethylmuconate-Semialdehyde + H2O + Nicotinamide adenine dinucleotide -> 5-Carboxymethyl-2-hydroxymuconate + 2 H+ + Nicotinamide adenine dinucleotide - reduced  (cytosol)

7. 5 carboxymethyl 2 hydroxymuconate delta isomerase, EC 5.3.3.10
   5-Carboxymethyl-2-hydroxymuconate -> 5-Carboxy-2-oxohept-3-enedioate  (cytosol)

8. Homogentisateoxygen 1 2 oxidoreductase  decyclizing, EC 1.13.11.5
   Homogentisate + O2 -> 4 Maleylacetoacetate + H+  (cytosol)

9. Maleylacetoacetate isomerase, EC 5.2.1.2
   4 Maleylacetoacetate -> 4 Fumarylacetoacetate  (cytosol)
   Genes: NP_416804.1 or NP_417696.1

10. Fumarylacetoacetase, EC 3.7.1.2
   4 Fumarylacetoacetate + H2O -> Acetoacetate + Fumarate + H+  (cytosol)

11. Tyramine:oxygen oxidoreductase(deaminating)(flavin-containing) (periplasm), EC 1.4.3.21, 1.4.3.22, 1.4.3.4, 1.4.9.2, 1.4.99.4
   H2O + O2 + Tyramine -> 4-Hydroxyphenylacetaldehyde + Hydrogen peroxide + Ammonium  (periplasm)
   Genes: NP_415904.3

12. Tyrosine transaminase, EC 2.6.1.1, 2.6.1.5, 2.6.1.57, 2.6.1.9
   2-Oxoglutarate + L-Tyrosine <-> 3-(4-Hydroxyphenyl)pyruvate + L-Glutamate  (cytosol)
   Genes: NP_415133.1 or NP_415448.1 or NP_418478.1 or YP_026247.1